NADH dehydrogenase (ubiquinone) 1 alpha subcomplex subunit 5
KEGG ortholog K03949
Symbol: NDUFA5

## Pathways
  Oxidative phosphorylation (map00190)
  Metabolic pathways (map01100)
  Thermogenesis (map04714)
  Retrograde endocannabinoid signaling (map04723)
  Non-alcoholic fatty liver disease (map04932)
  Alzheimer disease (map05010)
  Parkinson disease (map05012)
  Amyotrophic lateral sclerosis (map05014)
  Huntington disease (map05016)
  Prion disease (map05020)
  Pathways of neurodegeneration - multiple diseases (map05022)
  Chemical carcinogenesis - reactive oxygen species (map05208)
  Diabetic cardiomyopathy (map05415)

## Modules
  NADH dehydrogenase (ubiquinone) 1 alpha subcomplex (M00146)

## Genes in model organisms
  Homo sapiens (human): NDUFA5
  Mus musculus (house mouse): Gm19340, Ndufa5
  Drosophila melanogaster (fruit fly): ND-13B
  Caenorhabditis elegans (nematode): ndua-5
  Arabidopsis thaliana (thale cress): AT5G52840
  Rattus norvegicus (rat): Ndufa5
  Danio rerio (zebrafish): ndufa5
  Oryza sativa japonica (Japanese rice): 4332639

## Cross-references
  TC: 3.D.1.6

## References
  Russell MW et al. Cloning of the human NADH: ubiquinone oxidoreductase subunit B13: localization to chromosome 7q32 and identification of a pseudogene on 11p15. Mamm Genome 8:60-1 (1997) PMID:9021153
